Type: protein
Organism: Homo sapiens

Curated causal relations that act on it:
- BCL3 (B-cell lymphoma 3 protein) up-regulates [this protein] (indirect).
  Evidence (PMID 16713561; Homo sapiens): The cyclin d1 elevation is caused not by increased p65/p50 action but rather by increased nuclear activity of bcl-3-associated nf-kappab p50 and p52
- BCL3 (B-cell lymphoma 3 protein) up-regulates [this protein] by binding.
  Evidence (PMID 16713561; Homo sapiens): The cyclin d1 elevation is caused not by increased p65/p50 action but rather by increased nuclear activity of bcl-3-associated nf-kappab p50 and p52.
- TP53 (Cellular tumor antigen p53) up-regulates [this protein] by binding.
  Evidence (PMID 16990795; Homo sapiens): P52 cooperates with p53 to regulate other known p53 target genes.
- CHUK (Inhibitor of nuclear factor kappa-B kinase subunit alpha) up-regulates the activity of [this protein] by phosphorylation at Ser866 (TAEVKEDsAYGSQSV), Ser870 (KEDSAYGsQSVEQEA).
  Evidence (PMID 15084608; Mus musculus, lymphoma cell): Ikkalfa phosphorylates p100, leading to its proteasomal processing to p52.
- MAP3K14 (Mitogen-activated protein kinase kinase kinase 14) up-regulates the activity of [this protein] by phosphorylation at Ser870 (KEDSAYGsQSVEQEA), Ser866 (TAEVKEDsAYGSQSV).
  Evidence (PMID 11239468; Homo sapiens, HEK-293 cell): NIK-induced p100 processing requires phosphorylation of p100 at serines 866 and 870
- NOTCH1 (Neurogenic locus notch homolog protein 1) increases the expression of [this protein] by transcriptional regulation (indirect).
  Evidence (PMID 9528780; Homo sapiens): In transient-transfection assays we show that truncated notch-1 strongly induces nf-kappab2 promoter activity.
- RBX1 (E3 ubiquitin-protein ligase RBX1) up-regulates [this protein] by ubiquitination; acting in SCF-betaTRCP.
  Evidence (PMID 14676825; Homo sapiens): Mechanism of processing of the nf-kappa b2 p100 precursor: identification of the specific polyubiquitin chain-anchoring lysine residue and analysis of the role of nedd8-modification on the scf(beta-trcp) ubiquitin ligase.
- SCF-betaTRCP (complex: SKP1, CUL1, BTRC) up-regulates the activity of [this protein] by ubiquitination.
  Evidence (PMID 14676825; Homo sapiens, HeLa cell): Mechanism of processing of the nf-kappa b2 p100 precursor: identification of the specific polyubiquitin chain-anchoring lysine residue and analysis of the role of nedd8-modification on the scf(beta-trcp) ubiquitin ligase.
- FBXW7 (F-box/WD repeat-containing protein 7) destabilizes [this protein] by binding.
  Evidence (PMID 22388891; Mus musculus, MEF cell): Fbxw7α is a member of the F-box family of proteins, which function as the substrate-targeting subunits of SCF (Skp1/Cul1/F-box protein) ubiquitin ligase complexes. Using differential purifications and mass spectrometry, we identified p100, an inhibitor of NF-κB signalling, as an interactor of Fbxw7α. p100 is constitutively targeted in the nucleus for proteasomal degradation by Fbxw7α
- TSC22D3 (TSC22 domain family protein 3) down-regulates the activity of [this protein] by binding.
  Evidence (PMID 11468175; Homo sapiens, HEK-293 cell): GILZ inhibits NF-kappaB nuclear translocation and DNA binding due to a direct protein-to-protein interaction of GILZ with the NF-kappaB subunits.
- GSK3B (Glycogen synthase kinase-3 beta) down-regulates the activity of [this protein] by phosphorylation at Ser711 (PLPSPPTsDSDSDSE), Ser707 (EPLCPLPsPPTSDSD).
  Evidence (PMID 26999213; Homo sapiens): More recently, phosphorylation of S707 and S711 by GSK3beta has been shown to promote complete proteasomal degradation of p100 involving the E3 ligase Fbw7 . These studies suggest that a pool of p100 is constitutively phosphorylated by GSK3beta at S707 and S711, triggering the Fbw7 mediated ubiquitination and proteasomal degradation of p100 which controls the levels of p100 available for the non canonical pathway.
- Cullin 1-RBX1-Skp1 (complex: RBX1, SKP1, CUL1) destabilizes [this protein] by polyubiquitination.
  Evidence (PMID 22388891; Mus musculus, MEF cell): Fbxw7α is a member of the F-box family of proteins, which function as the substrate-targeting subunits of SCF (Skp1/Cul1/F-box protein) ubiquitin ligase complexes. Using differential purifications and mass spectrometry, we identified p100, an inhibitor of NF-κB signalling, as an interactor of Fbxw7α. p100 is constitutively targeted in the nucleus for proteasomal degradation by Fbxw7α
- RBPJ (Recombining binding protein suppressor of hairless) represses the expression of [this protein] by transcriptional regulation (indirect).
  Evidence (PMID 9528780; Homo sapiens): Rbp-jkappa is a strong transcriptional repressor of nf-kappab2. Moreover, this repression can be overcome by activated notch-1.

Regulated entity: NFKB2
Identifier: Q00653
Protein name: Nuclear factor NF-kappa-B p100 subunit